Drug group: Diodone
KEGG drug group DG01178

## Members
* D04571  Iodopyracet I 125 (USAN)
* D04572  Iodopyracet I 131 (USAN)

## Comment
* ATC code: V08AA10
